Organism: Streptococcus mutans serotype c (strain ATCC 700610 / UA159)

Member: S-adenosylmethionine:tRNA ribosyltransferase-isomerase, gene queA (SMU_634), UniProt Q8DV72, EC 2.4.99.17
  7-aminomethyl-7-carbaguanosine(34) in tRNA + S-adenosyl-L-methionine = epoxyqueuosine(34) in tRNA + adenine + L-methionine + 2 H(+) [RHEA:32155]
  Location: Cytoplasm
  Function: Transfers and isomerizes the ribose moiety from AdoMet to the 7-aminomethyl group of 7-deazaguanine (preQ1-tRNA) to give epoxyqueuosine (oQ-tRNA).
  Evidence for the pathway: by sequence model
Member: NADPH-dependent 7-cyano-7-deazaguanine reductase, gene queF (SMU_915c), UniProt Q8DUL0, EC 1.7.1.13
  7-aminomethyl-7-carbaguanine + 2 NADP(+) = 7-cyano-7-carbaguanine + 2 NADPH + 3 H(+) [RHEA:13409]
  Location: Cytoplasm
  Evidence for the pathway: by sequence model
Member: Queuine tRNA-ribosyltransferase, gene tgt (SMU_300), UniProt Q8DVZ3, EC 2.4.2.29
  7-aminomethyl-7-carbaguanine + guanosine(34) in tRNA = 7-aminomethyl-7-carbaguanosine(34) in tRNA + guanine [RHEA:24104]
  Cofactors: Zn(2+)
  Evidence for the pathway: by sequence model

Pathway: tRNA-queuosine biosynthesis (trna modification) in Streptococcus mutans serotype c (strain ATCC 700610 / UA159).
